MIBiG BGC0002722: α-chaconine, α-solanine

Organism: Solanum tuberosum (NCBI taxon 4113)
Biosynthetic class: other ('Alkaloid'); terpene; saccharide
Locus: GPS_003181711.1, positions 1123005-1460949. Evidence linking the locus to the compound: Heterologous expression; Gene expression correlated with compound production
Annotation: completeness unknown, quality questionable.

Compounds
- α-chaconine: class Higher terpenoid; bioactivity: insecticidal at 748.0 nanomolar, cytotoxic at 35.0 micromolar, antifungal at 0.17 mg/mL; structure evidence: NMR [doi:10.1126/science.1240230]
- α-solanine: class Higher terpenoid; bioactivity: insecticidal at 188.0 nanomolar, cytotoxic at 40.0 micromolar, antifungal; structure evidence: NMR [doi:10.1126/science.1240230]

Genes, in cluster order
- LOC102598519_rename1 (XP_006351990.1; 883 aa, + strand): auxin response factor 6-like isoform X2
- LOC102598519 (XP_006351989.1; 884 aa, + strand): auxin response factor 6-like isoform X1
- LOC102594239 (XP_006352054.1; 503 aa, + strand): protein DETOXIFICATION 41. predicted role: transport
- LOC102598184 (XP_006351988.1; 488 aa, - strand): probable polyamine oxidase 2
- LOC102597873 (XP_006351987.1; 364 aa, - strand): 1-aminocyclopropane-1-carboxylate oxidase homolog. predicted role: biosynthetic, additional; domains 2OG-FeII_Oxy
- LOC102594577 (XP_006352055.1; 362 aa, - strand): 1-aminocyclopropane-1-carboxylate oxidase homolog. predicted role: biosynthetic, additional; domains 2OG-FeII_Oxy
- LOC102597559_rename1 (XP_006351986.1; 389 aa, - strand): UDP-arabinose 4-epimerase 1-like isoform X3. predicted role: biosynthetic, additional; domain order NAD_binding_4
- LOC102597559 (XP_015166228.1; 405 aa, - strand): probable UDP-arabinose 4-epimerase 2 isoform X2. predicted role: biosynthetic, additional; domain order NAD_binding_4
- LOC102597559_rename2 (XP_006351985.1; 585 aa, - strand): serine/threonine-protein phosphatase 7 long form homolog isoform X1
- LOC102596910 (XP_006351984.1; 816 aa, - strand): protein PAT1 homolog 1
- LOC102594899 (XP_006352056.1; 441 aa, - strand): UDP-glycosyltransferase 82A1
- LOC102596570 (XP_006351983.1; 70 aa, + strand): uncharacterized protein LOC102596570
- LOC102596238 (XP_006351982.1; 516 aa, - strand): gamma aminobutyrate transaminase 3, chloroplastic. predicted role: biosynthetic, additional; domain order Aminotran_3
- LOC102595896 (XP_006351981.1; 509 aa, - strand): beta-amyrin 11-oxidase-like. predicted role: biosynthetic, additional; domains p450
- LOC102595558 (XP_006351980.1; 459 aa, + strand): gamma aminobutyrate transaminase 2. predicted role: biosynthetic, additional; domain order Aminotran_3
- LOC102595233 (XP_006351979.1; 1874 aa, - strand): nuclear pore complex protein NUP205
- LOC102594898 (XP_006351978.1; 412 aa, - strand): beta-glucuronosyltransferase GlcAT14B-like
- LOC102594576 (XP_006351977.1; 350 aa, + strand): probable sugar phosphate/phosphate translocator At4g32390
- LOC102594238 (XP_006351976.1; 507 aa, + strand): tyrosine decarboxylase 1-like. predicted role: biosynthetic, additional; domains Aminotran_1_2
- LOC107061455 (XP_015166201.1; 233 aa, + strand): uncharacterized protein LOC107061455
- LOC102595559 (XP_006352057.1; 183 aa, + strand): uncharacterized protein LOC102595559
- LOC102593367 (XP_015166195.1; 695 aa, + strand): LOW QUALITY PROTEIN: beta-amyrin synthase-like

References: PMID 23788733, doi:10.1126/science.1240230, doi:10.1080/13880209.2022.2094966, doi:10.1016/j.foodchem.2013.03.104, doi:10.1111/jam.13056